Main cellular processes inhibited or activated by the silencing of HOTAIR in BC cells
Long Non-Coding RNA HOTAIR in Breast Cancer Therapy. Monica Cantile, et al. Cancers (Basel). 2020 May;12(5):1197. PMC7281113, F2

Schematic representation of the main cellular processes inhibited or activated by the silencing of HOTAIR in BC cells. HOTAIR knockdown in BC cells leads to the promotion of: (i) sensitivity to radiotherapy, chemotherapy, hormonal therapies and anti-HER2 therapies; (ii) luminal phenotype acquisition with the upregulation of luminal cytokeratins (KRT8), of cell adhesion molecule E-cadherin, and of transcription factor GATA3, responsible of luminal epithelial differentiation in the adult mammary gland. Furthermore, HOTAIR silencing in BC cells leads to the inhibition of: (i) cell growth and proliferation by downregulating the main signaling pathways involved in these cellular processes, such as PI3K/AKT/mTOR and MAPK/ERK pathway, cyclin D1 and proliferation index Ki67; (ii) invasion and migration by downregulation of metalloproteinases; (iii) EMT by upregulating epithelial markers, such as E-cadherin, downregulating mesenchymal markers, such as Vimentin, and TGF-beta signaling; (iv) self-renewal, reducing colonosphere and mammosphere formation; (v) metastatic progression by upregulating metastasis suppressor genes, such as HOXD10, PCDHB5, and PCDH10. The green arrow indicates the activated processes, the symbol † the inhibited ones. KRT8: Keratin 8, GATA3: GATA Binding Protein 3, mTOR: mammalian target of rapamycin, MAPK: mitogen-activated protein kinase, ERK: Extracellular regulated kinases, PCDHB5: Protocadherin Beta 5, PCDH10: Protocadherin 10.

Possible Homo sapiens genes, matched automatically to the figure's text: HOXD10, PCDHB5, PCDH10, CCND1, MTOR, BCL2, BAD, KRT8, GATA3, HOTAIR, VCAN, PTEN, CDH1
Possible Mus musculus genes, matched automatically to the figure's text: Hoxd10, Pcdhb5, Pcdh10, Ccnd1, Apk, Mtor, Bcl2, Bad, Sis, Krt8, Gata3, Hotair, Vcan, Pten, Cdh1
